Caption: bFGF: Basic fibroblast growth factor; PDGF: Platelet-derived growth factor; PDGFR: Platelet-derived growth factor receptor.
Paper: Targeting angiogenesis for the treatment of prostate cancer. Emmanuel S Antonarakis, et al. Expert Opin Ther Targets. ;16(4):365-376. PMC4005337, F1
Pathway figure: Targeting angiogenesis for the treatment of prostate cancer
